Organism: Homo sapiens

Steps in order:

Reaction 1: L-tryptophan + tetrahydrobiopterin + oxygen → 5-hydroxy-L-tryptophan + 4alpha-hydroxy-tetrahydrobiopterin
The specific activity of the recombinant enzyme was 1.70 nmol/min/mg protein|. The enzyme is inhibited by larhe concentration of trp (35% inhibition at 1M), and by the inhibitor p-chlorophenylalanine (PMID 7986090).
trp + O2 + tetrahydrobiopterin -> 5-hydroxy-L-tryptophan + 4alpha-hydroxy-tetrahydrobiopterin
Location: cytosol
Catalysed by: tryptophan 5-hydroxylase 1 with cofactor tetrahydrobiopterin; inhibited by p-chlorophenylalanine; inhibited by trp; activated by Fe2+ | Tryptophan 5-hydroxylase 1 (TPH1) | Tryptophan 5-hydroxylase 2 (TPH2) (EC 1.14.16.4)
Where:
  tetrahydrobiopterin: any of L-erythro-5,6,7,8-tetrahydrobiopterin
  5-hydroxy-L-tryptophan = 5-hydroxytryptophan
  4alpha-hydroxy-tetrahydrobiopterin = 4a-hydroxy-L-erythro-5,6,7,8-tetrahydrobiopterin
  tryptophan 5-hydroxylase 1 = complex of Tryptophan 5-hydroxylase 1 (TPH1)
Evidence (PubMed): 7986090
Leads to: step 2

Reaction 2: 5-hydroxy-L-tryptophan + H+ → serotonin + CO2
5-hydroxy-L-tryptophan + H+ -> serotonin + CO2
Location: cytosol
Catalysed by: aromatic-L-amino-acid decarboxylase subunit (DDC) (EC 4.1.1.28)
Leads to: step 3

Reaction 3: acetyl-CoA + serotonin → N-acetyl-serotonin + coenzyme A + H+
serotonin + acetyl-CoA -> N-acetyl-serotonin + coenzyme A + H+
Location: cytosol
Catalysed by: AA-NAT (AANAT) (EC 2.3.1.87)
Leads to: step 4

Reaction 4: N-acetyl-serotonin + S-adenosyl-L-methionine → S-adenosyl-L-homocysteine + melatonin + H+
S-adenosyl-L-methionine + N-acetyl-serotonin -> S-adenosyl-L-homocysteine + H+ + melatonin
Location: cytosol
Catalysed by: ASMT (EC 2.1.1.4)

Members (5): AANAT, ASMT, DDC, TPH1, TPH2

Pathway: serotonin and melatonin biosynthesis
HumanCyc (Pathway Commons 12) PWY-6030

serotonin is a neurotransmitter that regulates sleep, anxiety, alcoholism, drug abuse, food intake, and sexual behavior. In the central nervous system tryptophan hydroxylase 2 (Tph2) is a rate-limiting enzyme for serotonin biosynthesis. On the other hand, tryptophan hydroxylase 1 (Tph1) is a rate-limiting enzyme in the synthesis of "peripheral" serotonin, which is believed to act as a mitogen. Circulating maternal serotonin is important for normal embryonic development in mice. n-acetyl-5-methoxy-tryptamine is a "circadian rhythm" hormone regulating a number of different functions (PMID 9674691). It is synthesized in pineal gland in the same pathway as serotonin, by sequential action of serotonin N-acetyltransferase and acetylserotonin methyltransferase enzymes. A number of inbred strains of mice, including C57BL/6J, lack one or both of these enzymes and are unable to synthesize n-acetyl-5-methoxy-tryptamine (PMID 3941912).
Evidence (PubMed): 3941912